Meperidine
Mus musculus, Comparative Toxicogenomics Database, MeSH D008614

Effects on cell and tissue processes:
- Acetaminophen promotes the reaction [Meperidine affects behavioral response to pain], in Tail (PMID 26429929)
- Ketamine promotes the reaction [Meperidine affects behavioral response to pain], in Tail (PMID 26429929)
- Meperidine affects behavioral response to pain, in Tail (PMID 26429929)
